ADH1B: pathway-derived functional interactions
Reactome functional interaction network. Organism: Homo sapiens.

ADH1B is functionally linked, without direction, to [same complex] ADH1A, ADH1C.